U 0126 (part 2 of 3)
Mus musculus, Comparative Toxicogenomics Database, MeSH C113580

- U 0126 inhibits the reaction [[manganese chloride results in increased abundance of Manganese] which results in decreased expression of MAP1LC3B mRNA] (PMID 31690173)
- U 0126 inhibits the reaction [methylmercuric chloride results in increased expression of MAP1LC3B protein modified form] (PMID 27667695)
- [U 0126 binds to MAP2K1 protein] inhibits the reaction [RAF1 protein results in increased activity of MAP2K1 protein] (PMID 10998351)
- U 0126 inhibits the reaction [Cadmium Chloride results in increased phosphorylation of MAP2K1 protein] (PMID 11858940)
- U 0126 inhibits the reaction [octylphenol results in increased activity of MAP2K1 protein] (PMID 18417718)
- U 0126 inhibits the reaction [RAF1 protein results in increased activity of MAP2K1 protein] (PMID 10998351)
- [U 0126 results in decreased activity of MAP2K1 protein] inhibits the reaction [[PDGFA protein binds to PDGFB protein] which results in increased expression of SOD2 mRNA] (PMID 11511524)
- [U 0126 results in decreased activity of MAP2K1 protein] inhibits the reaction [[PDGFA protein binds to PDGFB protein] which results in increased phosphorylation of MAPK1 protein] (PMID 11511524)
- [U 0126 results in decreased activity of MAP2K1 protein] inhibits the reaction [[PDGFA protein binds to PDGFB protein] which results in increased phosphorylation of MAPK3 protein] (PMID 11511524)
- Antifungal Agents promotes the reaction [U 0126 results in decreased phosphorylation of MAPK1 protein] (PMID 21217783)
- Ciclopirox promotes the reaction [U 0126 results in decreased phosphorylation of MAPK1 protein] (PMID 21217783)
- U 0126 affects the reaction [TLR2 protein affects the reaction [[Ovalbumin co-treated with aluminum sulfate] results in increased phosphorylation of MAPK1 protein]] (PMID 38754639)
- U 0126 inhibits the reaction [1-Naphthylisothiocyanate results in increased phosphorylation of MAPK1 protein] (PMID 32976922)
- U 0126 inhibits the reaction [Arsenic results in increased phosphorylation of MAPK1 protein] (PMID 38299738)
- U 0126 inhibits the reaction [Ascorbic Acid results in increased phosphorylation of MAPK1 protein] (PMID 20530736)
- U 0126 inhibits the reaction [bisphenol A results in increased phosphorylation of MAPK1 protein] (PMID 22269103)
- U 0126 inhibits the reaction [Bleomycin results in increased phosphorylation of and results in increased activity of MAPK1 protein] (PMID 23570914)
- U 0126 inhibits the reaction [Cadmium Chloride promotes the reaction [7,8-Dihydro-7,8-dihydroxybenzo(a)pyrene 9,10-oxide results in increased phosphorylation of and results in increased activity of MAPK1 protein]] (PMID 18093576)
- U 0126 inhibits the reaction [Chenodeoxycholic Acid results in increased phosphorylation of MAPK1 protein] (PMID 19931294)
- U 0126 inhibits the reaction [Deoxycholic Acid results in increased phosphorylation of MAPK1 protein] (PMID 19931294)
- U 0126 inhibits the reaction [Estradiol results in increased phosphorylation of MAPK1 protein] (PMID 17174166, 25461906)
- U 0126 inhibits the reaction [etoxazole results in increased phosphorylation of MAPK1 protein] (PMID 33618463)
- U 0126 inhibits the reaction [flufenoxuron results in increased phosphorylation of MAPK1 protein] (PMID 33771252)
- U 0126 inhibits the reaction [Hyaluronic Acid analog results in increased phosphorylation of MAPK1 protein] (PMID 20159036)
- U 0126 inhibits the reaction [icariin results in increased phosphorylation of MAPK1 protein] (PMID 18423597)
- U 0126 inhibits the reaction [lactacystin results in increased activity of MAPK1 protein] (PMID 21683092)
- U 0126 inhibits the reaction [Lipopolysaccharides results in increased phosphorylation of MAPK1 protein] (PMID 11543732, 25780039)
- U 0126 inhibits the reaction [LY 117018 results in increased phosphorylation of MAPK1 protein] (PMID 17174166)
- U 0126 inhibits the reaction [[manganese chloride results in increased abundance of Manganese] which results in increased phosphorylation of MAPK1 protein] (PMID 31690173)
- U 0126 inhibits the reaction [octylphenol results in increased phosphorylation of MAPK1 protein] (PMID 18417718)
- U 0126 inhibits the reaction [Oleanolic Acid results in increased phosphorylation of MAPK1 protein] (PMID 36846903)
- U 0126 inhibits the reaction [palytoxin results in increased activity of MAPK1 protein] (PMID 19716839)
- U 0126 inhibits the reaction [Paraquat results in increased phosphorylation of MAPK1 protein] (PMID 38763349)
- U 0126 inhibits the reaction [Phenylephrine results in increased phosphorylation of MAPK1 protein] (PMID 12729908)
- U 0126 inhibits the reaction [Phosphatidic Acids results in increased phosphorylation of and results in increased activity of MAPK1 protein] (PMID 18358832)
- U 0126 inhibits the reaction [Poly I-C results in increased phosphorylation of MAPK1 protein] (PMID 25780039)
- U 0126 inhibits the reaction [[Progesterone co-treated with Halothane] results in increased phosphorylation of MAPK1 protein] (PMID 22157104)
- U 0126 inhibits the reaction [Raloxifene Hydrochloride results in increased phosphorylation of MAPK1 protein] (PMID 17174166)
- U 0126 inhibits the reaction [RELN protein results in increased phosphorylation of MAPK1 protein] (PMID 24876378)
- U 0126 inhibits the reaction [Tetrachlorodibenzodioxin results in increased phosphorylation of and results in increased activity of MAPK1 protein] (PMID 12213569)
- U 0126 inhibits the reaction [Tetrachlorodibenzodioxin results in increased phosphorylation of MAPK1 protein] (PMID 20450880, 25194622)
- U 0126 inhibits the reaction [[Tetradecanoylphorbol Acetate co-treated with Capsaicin] results in increased phosphorylation of MAPK1 protein] (PMID 20660715)
- U 0126 inhibits the reaction [Tetradecanoylphorbol Acetate promotes the reaction [Bucladesine results in increased phosphorylation of and results in increased activity of MAPK1 protein]] (PMID 19282384)
- U 0126 inhibits the reaction [titanium dioxide results in increased activity of MAPK1 protein] (PMID 19695278)
- U 0126 inhibits the reaction [Tretinoin results in increased phosphorylation of MAPK1 protein] (PMID 17026715)
- U 0126 inhibits the reaction [Triiodothyronine results in increased expression of MAPK1 mRNA] (PMID 28315333)
- U 0126 inhibits the reaction [trovafloxacin results in increased activity of MAPK1 protein] (PMID 24525298)
- U 0126 promotes the reaction [MK 2206 results in decreased phosphorylation of MAPK1 protein] (PMID 30723155)
- U 0126 promotes the reaction [picroside II inhibits the reaction [1-Naphthylisothiocyanate results in increased phosphorylation of MAPK1 protein]] (PMID 32976922)
- U 0126 results in decreased phosphorylation of and results in decreased activity of MAPK1 protein (PMID 12758056, 18358832, 23143138)
- [U 0126 results in decreased phosphorylation of MAPK1 protein] inhibits the reaction [Pam(3)CSK(4) peptide results in increased metabolism of Eicosanoids] (PMID 17369491)
- Antifungal Agents promotes the reaction [U 0126 results in decreased phosphorylation of MAPK3 protein] (PMID 21217783)
- Ciclopirox promotes the reaction [U 0126 results in decreased phosphorylation of MAPK3 protein] (PMID 21217783)
- U 0126 affects the reaction [TLR2 protein affects the reaction [[Ovalbumin co-treated with aluminum sulfate] results in increased phosphorylation of MAPK3 protein]] (PMID 38754639)
- U 0126 inhibits the reaction [1-Naphthylisothiocyanate results in increased phosphorylation of MAPK3 protein] (PMID 32976922)
- U 0126 inhibits the reaction [Arsenic results in increased phosphorylation of MAPK3 protein] (PMID 38299738)
- U 0126 inhibits the reaction [Ascorbic Acid results in increased phosphorylation of MAPK3 protein] (PMID 20530736)
- U 0126 inhibits the reaction [bisphenol A results in increased phosphorylation of MAPK3 protein] (PMID 22269103)
- U 0126 inhibits the reaction [Bleomycin results in increased phosphorylation of and results in increased activity of MAPK3 protein] (PMID 23570914)
- U 0126 inhibits the reaction [Cadmium Chloride results in increased phosphorylation of MAPK3 protein] (PMID 11858940)
- U 0126 inhibits the reaction [Chenodeoxycholic Acid results in increased phosphorylation of MAPK3 protein] (PMID 19931294)
- U 0126 inhibits the reaction [Deoxycholic Acid results in increased phosphorylation of MAPK3 protein] (PMID 19931294)
- U 0126 inhibits the reaction [Estradiol results in increased phosphorylation of MAPK3 protein] (PMID 17174166, 25461906)
- U 0126 inhibits the reaction [etoxazole results in increased phosphorylation of MAPK3 protein] (PMID 33618463)
- U 0126 inhibits the reaction [flufenoxuron results in increased phosphorylation of MAPK3 protein] (PMID 33771252)
- U 0126 inhibits the reaction [Hyaluronic Acid analog results in increased phosphorylation of MAPK3 protein] (PMID 20159036)
- U 0126 inhibits the reaction [icariin results in increased phosphorylation of MAPK3 protein] (PMID 18423597)
- U 0126 inhibits the reaction [lactacystin results in increased activity of MAPK3 protein] (PMID 21683092)
- U 0126 inhibits the reaction [[Lead co-treated with Lipopolysaccharides] results in increased phosphorylation of MAPK3 protein] (PMID 16581537)
- U 0126 inhibits the reaction [Lipopolysaccharides results in increased phosphorylation of MAPK3 protein] (PMID 11543732, 25780039)
- U 0126 inhibits the reaction [LY 117018 results in increased phosphorylation of MAPK3 protein] (PMID 17174166)
- U 0126 inhibits the reaction [[manganese chloride results in increased abundance of Manganese] which results in increased phosphorylation of MAPK3 protein] (PMID 31690173)
- U 0126 inhibits the reaction [octylphenol results in increased phosphorylation of MAPK3 protein] (PMID 18417718)
- U 0126 inhibits the reaction [Oleanolic Acid results in increased phosphorylation of MAPK3 protein] (PMID 36846903)
- U 0126 inhibits the reaction [palytoxin results in increased activity of MAPK3 protein] (PMID 19716839)
- U 0126 inhibits the reaction [Paraquat results in increased phosphorylation of MAPK3 protein] (PMID 38763349)
- U 0126 inhibits the reaction [Phenylephrine results in increased phosphorylation of MAPK3 protein] (PMID 12729908)
- U 0126 inhibits the reaction [Phosphatidic Acids results in increased phosphorylation of and results in increased activity of MAPK3 protein] (PMID 18358832)
- U 0126 inhibits the reaction [Poly I-C results in increased phosphorylation of MAPK3 protein] (PMID 25780039)
- U 0126 inhibits the reaction [[Progesterone co-treated with Halothane] results in increased phosphorylation of MAPK3 protein] (PMID 22157104)
- U 0126 inhibits the reaction [Raloxifene Hydrochloride results in increased phosphorylation of MAPK3 protein] (PMID 17174166)
- U 0126 inhibits the reaction [RELN protein results in increased phosphorylation of MAPK3 protein] (PMID 24876378)
- U 0126 inhibits the reaction [Tetrachlorodibenzodioxin results in increased phosphorylation of and results in increased activity of MAPK3 protein] (PMID 12213569)
- U 0126 inhibits the reaction [Tetrachlorodibenzodioxin results in increased phosphorylation of MAPK3 protein] (PMID 20450880, 25194622)
- U 0126 inhibits the reaction [Tetradecanoylphorbol Acetate promotes the reaction [Bucladesine results in increased phosphorylation of and results in increased activity of MAPK3 protein]] (PMID 19282384)
- U 0126 inhibits the reaction [titanium dioxide results in increased activity of MAPK3 protein] (PMID 19695278)
- U 0126 inhibits the reaction [Tretinoin results in increased phosphorylation of MAPK3 protein] (PMID 17026715)
- U 0126 inhibits the reaction [Triiodothyronine results in increased expression of MAPK3 mRNA] (PMID 28315333)
- U 0126 inhibits the reaction [trovafloxacin results in increased activity of MAPK3 protein] (PMID 24525298)
- U 0126 promotes the reaction [MK 2206 results in decreased phosphorylation of MAPK3 protein] (PMID 30723155)
- U 0126 promotes the reaction [picroside II inhibits the reaction [1-Naphthylisothiocyanate results in increased phosphorylation of MAPK3 protein]] (PMID 32976922)
- U 0126 results in decreased phosphorylation of and results in decreased activity of MAPK3 protein (PMID 12758056, 18358832, 23143138)
- [U 0126 results in decreased phosphorylation of MAPK3 protein] inhibits the reaction [Pam(3)CSK(4) peptide results in increased metabolism of Eicosanoids] (PMID 17369491)
- U 0126 inhibits the reaction [Hydrogen Peroxide results in increased phosphorylation of MAPK7 protein] (PMID 14737115)
- U 0126 inhibits the reaction [Okadaic Acid results in increased phosphorylation of and results in increased activity of MAPK7 protein] (PMID 19716839)
- U 0126 inhibits the reaction [flufenoxuron results in increased phosphorylation of MAPK8 protein] (PMID 33771252)
- U 0126 inhibits the reaction [icariin affects the localization of MEF2C protein] (PMID 18423597)
- U 0126 inhibits the reaction [icariin results in increased expression of MEF2C mRNA] (PMID 18423597)
- U 0126 inhibits the reaction [alisol B results in decreased expression of MITF protein] (PMID 28051915)
- U 0126 inhibits the reaction [sweroside results in increased expression of MITF protein] (PMID 26051519)
- U 0126 inhibits the reaction [Triiodothyronine results in increased expression of MKI67 mRNA] (PMID 28315333)
- [SB 203580 co-treated with U 0126] inhibits the reaction [Lipopolysaccharides results in increased phosphorylation of MKNK1 protein] (PMID 16431125)
- U 0126 inhibits the reaction [Asbestos, Serpentine results in increased expression of MMP12 mRNA] (PMID 16571779)
- U 0126 inhibits the reaction [Asbestos, Serpentine results in increased expression of MMP13 mRNA] (PMID 16571779)
- U 0126 inhibits the reaction [CPG-oligonucleotide results in increased expression of MMP13 mRNA] (PMID 23331101)
- U 0126 inhibits the reaction [CPG-oligonucleotide results in increased secretion of MMP13 protein] (PMID 23331101)
- U 0126 inhibits the reaction [S-Adenosylhomocysteine results in increased expression of MMP2 protein] (PMID 19770485)
- U 0126 inhibits the reaction [[Oxygen deficiency co-treated with Glucose deficiency] results in increased expression of MMP9 mRNA] (PMID 24682241)
- U 0126 inhibits the reaction [[Oxygen deficiency co-treated with Glucose deficiency] results in increased expression of MMP9 protein] (PMID 24682241)
- U 0126 inhibits the reaction [Bleomycin affects the localization of NFE2L2 protein] (PMID 23570914)
- U 0126 inhibits the reaction [Bleomycin results in increased phosphorylation of NFE2L2 protein] (PMID 23570914)
- U 0126 inhibits the reaction [farrerol affects the localization of NFE2L2 protein] (PMID 26111761)
- U 0126 inhibits the reaction [Quercetin results in increased expression of NFE2L2 protein] (PMID 26505893)
- U 0126 inhibits the reaction [Phenylephrine results in increased expression of NFIL3 mRNA] (PMID 12729908)
- U 0126 inhibits the reaction [icariin results in increased phosphorylation of and results in increased degradation of NFKBIA protein] (PMID 18423597)
- U 0126 inhibits the reaction [NGF protein results in increased expression of and results in increased phosphorylation of SOD2 protein] (PMID 20495008)
- U 0126 inhibits the reaction [Humic Substances results in increased expression of NOS2 mRNA] (PMID 24239652)
- U 0126 inhibits the reaction [Humic Substances results in increased expression of NOS2 protein] (PMID 24239652)
- U 0126 inhibits the reaction [Paraquat results in increased expression of NOS2 protein] (PMID 38763349)
- U 0126 inhibits the reaction [Phosgene results in increased expression of NOS2 protein] (PMID 21818760)
- U 0126 promotes the reaction [Copper results in increased expression of NQO1 mRNA] (PMID 18752316)
- U 0126 promotes the reaction [Lead results in increased expression of NQO1 mRNA] (PMID 18752316)
- U 0126 promotes the reaction [Mercury results in increased expression of NQO1 mRNA] (PMID 18752316)
- U 0126 promotes the reaction [Mercury results in increased expression of NQO1 protein] (PMID 18752316)
- U 0126 inhibits the reaction [Oleanolic Acid results in decreased expression of NR1H4 mRNA] (PMID 36846903)
- U 0126 inhibits the reaction [[Colforsin co-treated with Tetradecanoylphorbol Acetate] results in increased expression of NRG1 mRNA] (PMID 21047912)
- U 0126 inhibits the reaction [Cadmium Chloride results in increased cleavage of PARP1 protein] (PMID 31676320)
- U 0126 inhibits the reaction [nonylphenol results in increased cleavage of PARP1 protein] (PMID 23677851)
- [Pioglitazone co-treated with U 0126] results in increased secretion of PCSK9 protein (PMID 22593575)
- U 0126 inhibits the reaction [[tungsten carbide analog co-treated with Cobalt analog] results in decreased expression of PDCD4 protein] (PMID 23758151)
- U 0126 inhibits the reaction [Phenylephrine results in increased expression of PER1 mRNA] (PMID 12729908)
- U 0126 inhibits the reaction [Phenylephrine results in increased expression of PER2 mRNA] (PMID 12729908)
- U 0126 inhibits the reaction [Hydrogen Peroxide results in increased expression of PGR mRNA] (PMID 21220312)
- U 0126 inhibits the reaction [Fluoxetine results in increased expression of PLA2G4A mRNA] (PMID 19662385)
- U 0126 inhibits the reaction [Fluoxetine results in increased expression of PLA2G4A protein] (PMID 19662385)
- U 0126 inhibits the reaction [diethyl phosphate results in decreased secretion of POMC protein] (PMID 35777568)
- U 0126 inhibits the reaction [Tetrachlorodibenzodioxin results in decreased expression of PPARG protein] (PMID 12758056)
- [2-(4-morpholinyl)-8-phenyl-4H-1-benzopyran-4-one co-treated with U 0126] inhibits the reaction [lead acetate results in increased expression of PTGS2 protein] (PMID 24530660)
- U 0126 inhibits the reaction [arsenite results in increased expression of PTGS2 protein] (PMID 19808956)
- U 0126 inhibits the reaction [Humic Substances results in increased expression of PTGS2 mRNA] (PMID 24239652)
- U 0126 inhibits the reaction [Humic Substances results in increased expression of PTGS2 protein] (PMID 24239652)
- U 0126 inhibits the reaction [Hydrogen Peroxide results in increased expression of PTGS2 mRNA] (PMID 21220312)
- U 0126 inhibits the reaction [lead acetate results in increased expression of PTGS2 protein] (PMID 24530660)
- U 0126 inhibits the reaction [Nanotubes, Carbon results in increased expression of PTGS2 protein] (PMID 22571318)
- U 0126 inhibits the reaction [Particulate Matter results in increased expression of PTGS2 mRNA] (PMID 27393915)
- U 0126 inhibits the reaction [Phosgene results in increased expression of PTGS2 protein] (PMID 21818760)
- U 0126 inhibits the reaction [TRPV1 gene mutant form promotes the reaction [[Tetradecanoylphorbol Acetate co-treated with Capsaicin] results in increased expression of PTGS2 protein]] (PMID 20660715)
- [2-(4-morpholinyl)-8-phenyl-4H-1-benzopyran-4-one co-treated with U 0126] inhibits the reaction [lead acetate results in increased expression of RELA protein] (PMID 24530660)
- U 0126 inhibits the reaction [icariin results in increased expression of and affects the localization of RELA protein] (PMID 18423597)
- U 0126 inhibits the reaction [lead acetate results in increased expression of RELA protein] (PMID 24530660)
- U 0126 inhibits the reaction [Lipopolysaccharides results in increased activity of RELA protein] (PMID 15375559)
- U 0126 inhibits the reaction [octylphenol results in increased expression of and results in increased secretion of RETN protein] (PMID 18417718)
- U 0126 inhibits the reaction [octylphenol results in increased expression of RETN mRNA] (PMID 18417718)
- U 0126 inhibits the reaction [JZL 184 affects the localization of and affects the expression of ROBO1 protein] (PMID 25030704)
- U 0126 inhibits the reaction [flufenoxuron results in decreased phosphorylation of RPS6KA1 protein] (PMID 33771252)
- U 0126 inhibits the reaction [Lipopolysaccharides results in increased activity of RPS6KA1 protein] (PMID 10998351)
- U 0126 inhibits the reaction [flufenoxuron results in decreased phosphorylation of RPS6KB1 protein] (PMID 33771252)
- U 0126 inhibits the reaction [Ascorbic Acid results in increased expression of RUNX2 mRNA] (PMID 20530736)
